# Miniconductance mechanosensitive channel MscM (mscM, b4159, UniProt P39285)

Organism: Escherichia coli K-12 MG1655
General function: transmembrane transport
Specific function: Mechanosensitive channel that protects cells against hypoosmotic stress when highly overexpressed. Gates spontaneously in response to increased membrane tension.

## Gene Ontology
Function: cellular water homeostasis; integral component of membrane; ion transport; plasma membrane; transmembrane transport